MNXR200634: reaction in the MetaNetX namespace

Reaction: UDP (MNXM1102128) + beta-D-GlcNAc-(1->3)-{beta-D-Gal-(1->4)-[alpha-L-Fuc-(1->3)]-alpha-D-GlcNAc-(1->2)}2-[alpha-D,D-Hep-(1->3)]3-alpha-D-Glu-(1->3)-[alpha-D-Glu-(1->6)]3-alpha-D,D-Hep-(1->3)-beta-L-Fuc-(1->3)-alpha-D-GlcNAc-diphospho-ditrans,octacis-undecaprenol (MNXM1560192) + H(+) (MNXM1) = UDP-N-acetyl-alpha-D-glucosamine (MNXM1104529) + {beta-D-Gal-(1->4)-[alpha-L-Fuc-(1->3)]-alpha-D-GlcNAc-(1->2)}2-[alpha-D,D-Hep-(1->3)]3-alpha-D-Glu-(1->3)-[alpha-D-Glu-(1->6)]3-alpha-D,D-Hep-(1->3)-beta-L-Fuc-(1->3)-alpha-D-GlcNAc-diphospho-ditrans,octacis-undecaprenol (MNXM1560191)
Mass and charge balanced.
Compounds:
- UDP (MNXM1102128; chebi:58223), C9H11N2O12P2, charge -3, SMILES O=C1C=CN([C@@H]2O[C@H](COP(=O)([O-])OP(=O)([O-])[O-])[C@@H](O)[C@H]2O)C(=O)N1
- beta-D-GlcNAc-(1->3)-{beta-D-Gal-(1->4)-[alpha-L-Fuc-(1->3)]-alpha-D-GlcNAc-(1->2)}2-[alpha-D,D-Hep-(1->3)]3-alpha-D-Glu-(1->3)-[alpha-D-Glu-(1->6)]3-alpha-D,D-Hep-(1->3)-beta-L-Fuc-(1->3)-alpha-D-GlcNAc-diphospho-ditrans,octacis-undecaprenol (MNXM1560192; metacycM:CPD2DNV-38), C169H280N4O93P2, charge -2, SMILES CC(=O)N[C@H]1[C@H](O[C@H]2[C@@H](O)[C@@H](CO)O[C@@H](O[C@H]3[C@H](O[C@@H]4O[C@@H](C)[C@@H](O)[C@@H](O)[C@@H]4O)[C@@H](NC(C)=O)[C@@H](O[C@H]4[C@H](O[C@H]5[C@H](O[C@@H]6O[C@@H](C)[C@@H](O)[C@@H](O)[C@@H]6O)[C@@H](NC(C)=O)[C@@H](O[C@@H]6[C@@H](O[C@@H]7[C@H](O)[C@@H](O[C@@H]8[C@H](O)[C@@H](O[C@@H]9[C@@H](O)[C@@H](O[C@@H]%10[C@@H](O)[C@@H](OC[C@H]%11O[C@H](OC[C@H]%12O[C@H](O[C@H](CO)[C@H]%13O[C@H](O[C@H]%14[C@H](O)[C@@H](O[C@H]%15[C@H](O)[C@@H](CO)O[C@H](OP(=O)([O-])OP(=O)([O-])OC/C=C(/C)CC/C=C(/C)CC/C=C(/C)CC/C=C(/C)CC/C=C(/C)CC/C=C(/C)CC/C=C(/C)CC/C=C(/C)CC/C=C(\C)CC/C=C(\C)CCC=C(C)C)[C@@H]%15NC(C)=O)O[C@@H](C)[C@H]%14O)[C@@H](O)[C@@H](O)[C@@H]%13O)[C@H](O)[C@@H](O)[C@@H]%12O)[C@H](O)[C@@H](O)[C@@H]%11O)O[C@H](CO)[C@H]%10O)O[C@H](CO)[C@H]9O)O[C@H]([C@H](O)CO)[C@H]8O)O[C@H]([C@H](O)CO)[C@H]7O)O[C@H]([C@H](O)CO)[C@@H](O)[C@@H]6O)O[C@@H]5CO)O[C@H](CO)[C@H](O)[C@@H]4O)O[C@@H]3CO)[C@@H]2O)O[C@H](CO)[C@@H](O)[C@@H]1O
- H(+) (MNXM1; mnx:PROTON), H, charge 1, SMILES [H+]
- UDP-N-acetyl-alpha-D-glucosamine (MNXM1104529; chebi:57705), C17H25N3O17P2, charge -2, SMILES CC(=O)N[C@H]1[C@@H](OP(=O)([O-])OP(=O)([O-])OC[C@H]2O[C@@H](N3C=CC(=O)NC3=O)[C@H](O)[C@@H]2O)O[C@H](CO)[C@@H](O)[C@@H]1O
- {beta-D-Gal-(1->4)-[alpha-L-Fuc-(1->3)]-alpha-D-GlcNAc-(1->2)}2-[alpha-D,D-Hep-(1->3)]3-alpha-D-Glu-(1->3)-[alpha-D-Glu-(1->6)]3-alpha-D,D-Hep-(1->3)-beta-L-Fuc-(1->3)-alpha-D-GlcNAc-diphospho-ditrans,octacis-undecaprenol (MNXM1560191; metacycM:CPD2DNV-37), C161H267N3O88P2, charge -2, SMILES CC(=O)N[C@H]1[C@@H](O[C@H]2[C@H](O[C@H]3[C@H](O[C@@H]4O[C@@H](C)[C@@H](O)[C@@H](O)[C@@H]4O)[C@@H](NC(C)=O)[C@@H](O[C@@H]4[C@@H](O[C@@H]5[C@H](O)[C@@H](O[C@@H]6[C@H](O)[C@@H](O[C@@H]7[C@@H](O)[C@@H](O[C@@H]8[C@@H](O)[C@@H](OC[C@H]9O[C@H](OC[C@H]%10O[C@H](O[C@H](CO)[C@H]%11O[C@H](O[C@H]%12[C@H](O)[C@@H](O[C@H]%13[C@H](O)[C@@H](CO)O[C@H](OP(=O)([O-])OP(=O)([O-])OC/C=C(/C)CC/C=C(/C)CC/C=C(/C)CC/C=C(/C)CC/C=C(/C)CC/C=C(/C)CC/C=C(/C)CC/C=C(/C)CC/C=C(\C)CC/C=C(\C)CCC=C(C)C)[C@@H]%13NC(C)=O)O[C@@H](C)[C@H]%12O)[C@@H](O)[C@@H](O)[C@@H]%11O)[C@H](O)[C@@H](O)[C@@H]%10O)[C@H](O)[C@@H](O)[C@@H]9O)O[C@H](CO)[C@H]8O)O[C@H](CO)[C@H]7O)O[C@H]([C@H](O)CO)[C@H]6O)O[C@H]([C@H](O)CO)[C@H]5O)O[C@H]([C@H](O)CO)[C@@H](O)[C@@H]4O)O[C@@H]3CO)O[C@H](CO)[C@H](O)[C@@H]2O)O[C@H](CO)[C@@H](O[C@@H]2O[C@H](CO)[C@H](O)[C@H](O)[C@H]2O)[C@@H]1O[C@@H]1O[C@@H](C)[C@@H](O)[C@@H](O)[C@@H]1O
EC numbers: 2.4.1

The same reaction in each source database:
- MetaCyc RXN2DNV-32: UDP-N-acetyl-alpha-D-glucosamine + {beta-D-Gal-(1->4)-[alpha-L-Fuc-(1->3)]-alpha-D-GlcNAc-(1->2)}2-[alpha-D,D-Hep-(1->3)]3-alpha-D-Glu-(1->3)-[alpha-D-Glu-(1->6)]3-alpha-D,D-Hep-(1->3)-beta-L-Fuc-(1->3)-alpha-D-GlcNAc-diphospho-ditrans,octacis-undecaprenol => beta-D-GlcNAc-(1->3)-{beta-D-Gal-(1->4)-[alpha-L-Fuc-(1->3)]-alpha-D-GlcNAc-(1->2)}2-[alpha-D,D-Hep-(1->3)]3-alpha-D-Glu-(1->3)-[alpha-D-Glu-(1->6)]3-alpha-D,D-Hep-(1->3)-beta-L-Fuc-(1->3)-alpha-D-GlcNAc-diphospho-ditrans,octacis-undecaprenol + UDP + H+
